MNXR179116: Dihydroneopterin triphosphate pyrophosphatase

Reaction: diphosphate + Dihydroneopterin monophosphate = 7,8-Dihydroneopterin 3'-triphosphate + H2O
Not balanced or not checked.

The same reaction in each source database:
- ModelSEED rxn30014 (Dihydroneopterin triphosphate pyrophosphatase; DNTPPA): H2O + 7,8-Dihydroneopterin 3'-triphosphate = PPi + Dihydroneopterin monophosphate
